ROBO4: pathway-derived functional interactions
Reactome functional interaction network. Organism: Homo sapiens.

ROBO4 is acted on by [expression control] GATA2.